Rps19 (MGI:MGI:1333780)
GO-CAM causal activity model. Organism: Mus musculus.

Annotated activities:
- Rps19 acts causally upstream of or within Notch signaling pathway [direct assay: PMID 25446530]
Other statements:
- Rps19 (located in nucleolus) [sequence orthology: GO_REF:0000008]